Organism: Homo sapiens
Source: UniProt tissue, tissue

Members (3):
1. AP3S1, AP3S2, EIF4G2

Category: All adult tissues examined